Increased Angiotensin II leads to Binding of agonist, Angiotensin II receptor type 1 receptor (AT1R)
Key event relationship 2593, AOP-Wiki
Upstream event: Increased Angiotensin II
Downstream event: Binding of agonist, Angiotensin II receptor type 1 receptor (AT1R)

Part of:
- Binding to ACE2 leading to lung fibrosis (AOP 319)